Decrease, ATP production leads to Decrease, Growth
Key event relationship 3772, AOP-Wiki
Upstream event: Decrease, ATP production
Downstream event: Decrease, Growth

Part of:
- Binding to plastoquinone B site leading to decreased population growth rate via photosystem II inhibition (AOP 567)